a dec-9-ynoyl-[acyl-carrier protein] (cpd48554) in ModelSEED biochemistry

formula C21H35N2O8PRS, charge -2; SMILES *[NH2+][C@@H](COP(=O)([O-])OCC(C)(C)[C@@H](O)C(=O)NCCC(=O)NCCSC(=O)CCCCCCCC#C)C(*)=O

Synonyms: a 9-decynoyl-[acp]; a 9-decynoyl-[acyl-carrier protein]

MetaCyc 9-Decynoyl-ACPs

Formed in:
- O2 + 2 H+ + 2 Reduced-ferredoxins + a dec-9-enoyl-[acyl-carrier protein] <=> 2 H2O + 2 Oxidized-ferredoxins + a dec-9-ynoyl-[acyl-carrier protein] (rxn57804)
- 2 O2 + 3 H+ + Decanoyl-ACP + 4 Reduced-ferredoxins <=> 4 H2O + 4 Oxidized-ferredoxins + a dec-9-ynoyl-[acyl-carrier protein] (rxn58335)